L-histidine biosynthesis in Bacillus thuringiensis (strain Al Hakam)

Class: Amino-acid biosynthesis

Sub-pathway: L-histidine from 5-phospho-alpha-D-ribose 1-diphosphate
Step 1 of 9: ATP phosphoribosyltransferase regulatory subunit, gene hisZ (BALH_1259), UniProt A0RBL6
  Location: Cytoplasm
  Function: Required for the first step of histidine biosynthesis. May allow the feedback regulation of ATP phosphoribosyltransferase activity by histidine.
  Evidence for the pathway: by sequence model
Step 2 of 9: Phosphoribosyl-ATP pyrophosphatase, gene hisE (BALH_1267), UniProt A0RBM4, EC 3.6.1.31
  1-(5-phospho-beta-D-ribosyl)-ATP + H2O = 1-(5-phospho-beta-D-ribosyl)-5'-AMP + diphosphate + H(+) [RHEA:22828]
  Location: Cytoplasm
  Evidence for the pathway: by sequence model
Step 3 of 9: Phosphoribosyl-AMP cyclohydrolase, gene hisI (BALH_1266), UniProt A0RBM3, EC 3.5.4.19
  1-(5-phospho-beta-D-ribosyl)-5'-AMP + H2O = 1-(5-phospho-beta-D-ribosyl)-5-[(5-phospho-beta-D-ribosylamino)methylideneamino]imidazole-4-carboxamide [RHEA:20049]
  Cofactors: Mg(2+), Zn(2+)
  Location: Cytoplasm
  Function: Catalyzes the hydrolysis of the adenine ring of phosphoribosyl-AMP.
  Evidence for the pathway: by sequence model
Step 4 of 9: 1-(5-phosphoribosyl)-5-[(5-phosphoribosylamino)methylideneamino] imidazole-4-carboxamide isomerase, gene hisA (BALH_1264), UniProt A0RBM1, EC 5.3.1.16
  1-(5-phospho-beta-D-ribosyl)-5-[(5-phospho-beta-D-ribosylamino)methylideneamino]imidazole-4-carboxamide = 5-[(5-phospho-1-deoxy-D-ribulos-1-ylimino)methylamino]-1-(5-phospho-beta-D-ribosyl)imidazole-4-carboxamide [RHEA:15469]
  Location: Cytoplasm
  Evidence for the pathway: by sequence model
Step 5 of 9: Imidazole glycerol phosphate synthase subunit HisF, gene hisF (BALH_1265), UniProt A0RBM2, EC 4.3.2.10
  5-[(5-phospho-1-deoxy-D-ribulos-1-ylimino)methylamino]-1-(5-phospho-beta-D-ribosyl)imidazole-4-carboxamide + L-glutamine = D-erythro-1-(imidazol-4-yl)glycerol 3-phosphate + 5-amino-1-(5-phospho-beta-D-ribosyl)imidazole-4-carboxamide + L-glutamate + H(+) [RHEA:24793]
  Location: Cytoplasm
  Function: IGPS catalyzes the conversion of PRFAR and glutamine to IGP, AICAR and glutamate. The HisF subunit catalyzes the cyclization activity that produces IGP and AICAR from PRFAR using the ammonia provided by the HisH subunit.
  Evidence for the pathway: by sequence model
Step 5 of 9: Imidazole glycerol phosphate synthase subunit HisH, gene hisH (BALH_1263), UniProt A0RBM0, EC 4.3.2.10, 3.5.1.2
  5-[(5-phospho-1-deoxy-D-ribulos-1-ylimino)methylamino]-1-(5-phospho-beta-D-ribosyl)imidazole-4-carboxamide + L-glutamine = D-erythro-1-(imidazol-4-yl)glycerol 3-phosphate + 5-amino-1-(5-phospho-beta-D-ribosyl)imidazole-4-carboxamide + L-glutamate + H(+) [RHEA:24793]
  L-glutamine + H2O = L-glutamate + NH4(+) [RHEA:15889]
  Location: Cytoplasm
  Function: IGPS catalyzes the conversion of PRFAR and glutamine to IGP, AICAR and glutamate. The HisH subunit catalyzes the hydrolysis of glutamine to glutamate and ammonia as part of the synthesis of IGP and AICAR. The resulting ammonia molecule is channeled to the active site of HisF.
  Evidence for the pathway: by sequence model
Step 6 of 9: Imidazoleglycerol-phosphate dehydratase, gene hisB (BALH_1262), UniProt A0RBL9, EC 4.2.1.19
  D-erythro-1-(imidazol-4-yl)glycerol 3-phosphate = 3-(imidazol-4-yl)-2-oxopropyl phosphate + H2O [RHEA:11040]
  Location: Cytoplasm
  Evidence for the pathway: by sequence model
